Drug: Indium In 111 satumomab pendetide (USP)
KEGG drug D04528
Also called: OncoScint CR/OV (TN)

Properties
  Type: Monoclonal antibody

Efficacy
  Diagnostic, Radioactive agent

Classification
  Anatomical Therapeutic Chemical (ATC) classification > V VARIOUS > V09 DIAGNOSTIC RADIOPHARMACEUTICALS > V09I TUMOUR DETECTION > V09IB Indium (111In) compounds > V09IB02 Indium (111In) satumomab pendetide

Comment
  Diagnosis of ovarian and colorectal carcinoma
  ATC code: V09IB02

Cross-references
  CAS: 138955-27-8
  PubChem: 47206375
